Protein-Protein Interaction (PPI) Network of RAD51
Integrated Bioinformatics and Experimental Validation of the hsa_circ_0000378/miR-205-5p/RAD51 ceRNA Axis in Breast Cancer. Ali Abbasi, et al. Int J Mol Cell Med. 2025;14(4). PMC13092840, F7

Protein-Protein Interaction (PPI) Network of RAD51. (A) The RAD51-associated PPI network consists of 21 nodes and 210 unique interactions, supported by 495 evidence lines from multiple interaction types. Node size reflects the degree of connectivity, while edge thickness corresponds to the interaction weight assigned by GeneMANIA. (B) Edge colors denote different categories of functional associations, as indicated in the key: pink = physical interactions, purple = co-expression, yellow = predicted associations, blue = co-localization, green = genetic interactions, light blue = pathway associations, and grey = shared protein domain

Candidate Homo sapiens genes, from OCR of the figure and alias matching: PSMC3IP, SFPQ, BRCA2, RAD51AP1, CSNK1D, PCNA, RAD54L, POLQ, BRCA1, RECQL4, RAD51, BLM, CASP3, RAD52, MND1, RAB22A, XRCC3, DMC1, XRCC2, RAD51C
